Carbonic anhydrase 2 (gene CA2, UniProt P00921, BMDBP01060)

Organism: Bos taurus
Type: enzyme
EC: 4.2.1.1, 4.2.1.69
General function: Inorganic ion transport and metabolism
Specific function: Essential for bone resorption and osteoclast differentiation (By similarity). Reversible hydration of carbon dioxide.

Associated metabolites
Zinc